Regulon: KojR regulon
Organism: Thermoanaerobacter ethanolicus X514
Source: RegPrecise 3
Regulator type: Transcription factor
Regulation mode: repressor
Size: 6 genes in 2 operons
Method: comparative genomics reconstruction; positions are relative to the first gene's start codon
Biological process: Kojibiose utilization
Effector: Kojibiose
Regulator family: LacI
Regulator locus tag: Teth514_2203
Regulog: KojR - Thermoanaerobacterales

Regulated operons:
- kojP-kojE-kojF-kojG-pgmB. Site: TACCCAAAACGTTTCGGATA at -51 (score 6.2). Genes: kojP (Teth514_2202): Kojibiose phosphorylase (EC 2.4.1.230); kojE (Teth514_2201): Kojibiose ABC transporter, substrate-binding protein; kojF (Teth514_2200): Kojibiose ABC transporter, permease protein 1; kojG (Teth514_2199): Kojibiose ABC transporter, permease protein 2; pgmB (Teth514_2198): Beta-phosphoglucomutase (EC 5.4.2.6).
- kojR. Site: CAACCAAAACGTTTTGGAAA at -33 (score 6.7). Genes: kojR (Teth514_2203): Kojibiose utilization transcriptional regulator KojR, LacI family.
